Signaling complexes induced by TNFA to mediate NFKB activation, apoptosis and necroptosis
Necroptosis as an alternative form of programmed cell death. Dana E. Christofferson, et al. Curr Opin Cell Biol. ;22(2):263-268. PMC2854308, Figure 1

The signaling complexes induced by TNFα to mediate NF-κB activation, apoptosis and necroptosis. Stimulation of TNFR1 by TNFα leads to the formation of an intracellular complex at the cytoplasmic membrane (complex I) that includes TRADD, TRAF2, RIP1 and cIAP1. Ubiquitination of RIP1 at K377 by cIAP1 leads to the recruitment of NEMO, a regulatory subunit of IKK complex that in turn activates NF-κB pathway. RIP1 is also involved in the formation of complex IIa including FADD and caspase-8 to activate a caspase cascade to mediate apoptosis. Under apoptosis deficient conditions or when cells are infected by certain virus, RIP1 interacts with RIP3 to form complex IIb which is involved in mediating necroptosis. The formation complex IIb requires the kinase activity of RIP1 that is inhibited by Nec-1.

Text mining of the figure suggests these Homo sapiens genes: CYLD, TRADD, TRAF2, FADD
